# salicylaldehyde dehydrogenase
EC 1.2.1.65
Class: Oxidoreductases > Acting on the aldehyde or oxo group of donors > With NAD+ or NADP+ as acceptor
Systematic name: salicylaldehyde:NAD+ oxidoreductase

## Reaction
* salicylaldehyde + NAD+ + H2O = salicylate + NADH + 2 H+

## Reactions in KEGG
* Salicylaldehyde + NAD+ + H2O <=> Salicylate + NADH + H+ (R02941)

## Substrates
* salicylaldehyde; NAD+; H2O

## Products
* salicylate; NADH; H+

## Pathways
* Naphthalene degradation (map00626)
* Metabolic pathways (map01100)
* Microbial metabolism in diverse environments (map01120)

## Comment
* Involved in the naphthalene degradation pathway in some bacteria.

## Orthologs
* salicylaldehyde dehydrogenase (nahF, K00152)

## History
* EC 1.2.1.65 created 2000, modified 2011

## References
* Eaton RW and Chapman PJ. Bacterial metabolism of naphthalene: construction and use of recombinant bacteria to study ring cleavage of 1,2-dihydroxynaphthalene and subsequent reactions. J Bacteriol 174:7542-54 (1992) PMID:1447127
